NR1I3 (nuclear receptor subfamily 1 group I member 3)
Homo sapiens, OmniPath curated transcription factor targets

Targets, with the resources that list them (4):
- CYP2B6 (cytochrome P450 family 2 subfamily B member 6): CollecTRI, DoRothEA, ExTRI, GEREDB, NTNU.Curated, SIGNOR, TRRUST; PMID 10037683, 11075820, 11256950, 11502872, 12571232, 14570762, 14683479, 16449384 and 12 more
- CYP2C19 (cytochrome P450 family 2 subfamily C member 19): CollecTRI, DoRothEA, ExTRI, HTRI, HTRIdb; PMID 12869636
- CYP2C9 (cytochrome P450 family 2 subfamily C member 9): CollecTRI, DoRothEA, ExTRI, GEREDB, NTNU.Curated, TRRUST; PMID 11679585, 12181452, 15919766, 16749864, 18552123, 19702536, 20167002, 20371638 and 1 more
- UGT1A1 (UDP glucuronosyltransferase family 1 member A1): CollecTRI, DoRothEA, DoRothEA-A, ExTRI, HTRI, HTRIdb, SIGNOR, TRRUST; PMID 11343253, 12114525, 15557560, 18172616, 19541828
